3-Chloroacrylic Acid degradation pathway (EAWAG Biocatalysis/Biodegradation Database)

Biodegradation of both isomers (cis- and trans-) of 3-chloroacrylic acid has been experimentally demonstrated and reported (Hartmans et al., 1991; van Hylckama Vlieg and Janssen, 1991). Burkholderia cepacia strain CAA2, a coryneform bacterium, is able to utilize either isomer as a sole source of carbon and energy. However, two distinct enzymes are employed by the organism in the degradation process (one corresponding to each isomer), rather than a single enzyme with a relaxed substrate specificity. The two articles cited above are in conflict regarding the classification of these enzymes: Hartmans et al. 1991 proposes that the inchoative steps are a hydration and a subsequent spontaneous decomposition and thus concludes that the enzyme involved is a hydratase, whereas van Hylckama Vlieg and Janssen 1991 points to dehalogenation as the primary function of the enzyme and thus classifies it as a dehalogenase. Poelarends et al. (1998) supports the latter proposition by showing that a trans-specific dehalogenase that is constitutively expressed and an inducible cis-specific dehalogenase are involved in the dechlorination of the 3-chloroacrylic acid isomers by Pseudomonas cichorii 170. We have used dehalogenase for both organisms. The last enzyme in this pathway, malonate semialdehyde decarboxylase, is the first identified decarboxylase in the tautomerase superfamily (Poelarends et al., 2003).
Organisms known to start this pathway: Burkholderia cepacia CAA1; Burkholderia cepacia CAA2; Pseudomonas cichorii 170.

Reactions in order from the starting compound:
1. cis-3-Chloroacrylic acid + H2O => Malonate semialdehyde + H+ + H+ + Cl-; catalysed by cis-chloroacrylic acid dehalogenase (EC 3.8.1.-); via [3-Chloro-3-hydroxypropionate]; rule bt0021: 1-Oxo 2- or 3-ene derivative to 1-Oxo-3-hydroxy derivative; reference: Poelarends GJ, Wilkens M, Larkin MJ, van Elsas JD, Janssen DB. Appl Environ Microbiol (1998) 64(8): 2931-6.
2. trans-3-Chloroacrylic acid + H2O => Malonate semialdehyde + H+ + H+ + Cl-; catalysed by trans-3-chloroacrylic acid dehalogenase (EC 3.8.1.-); via [3-Chloro-3-hydroxypropanoate]; rule bt0021: 1-Oxo 2- or 3-ene derivative to 1-Oxo-3-hydroxy derivative; reference: Poelarends GJ, Wilkens M, Larkin MJ, van Elsas JD, Janssen DB. Appl Environ Microbiol (1998) 64(8): 2931-6.
3. Malonate semialdehyde + H+ => Acetaldehyde + CO2; catalysed by malonate semialdehyde decarboxylase (EC 4.1.1.-); rule bt0051: 2- or 3- substituted Carboxylate to RH + CO2; reference: Poelarends GJ, Johnson WH Jr, Murzin AG, Whitman CP. J Biol Chem (2003) 278(49): 48674-83.

Text map:
            from the                                from the
      1,3-Dichloropropene                     1,3-Dichloropropene
            Pathway                                 Pathway
               |                                       |
               |                                       |
               |                                       |
               v                                       v
   cis-3-Chloroacrylic acid               trans-3-Chloroacrylic acid
   Burkholderia cepacia CAA2               Burkholderia cepacia CAA2
   Pseudomonas cichorii 170                Pseudomonas cichorii 170
               |                                       |
               |                                       |
               | cis-chloroacrylic                     | trans-chloroacrylic
               | acid dehalogenase                     | acid dehalogenase
               |                                       |
               |                                       |
               +--------->Malonate semialdehyde<-------+
                                    |
                                    |
                                    | malonate semialdehyde decarboxylase
                                    |
                                    |
                                    v
                               Acetaldehyde
                                    |
                                    |
                                    |
                                    |
                                    |
                                    v
                              Intermediary
                            Metabolism (KEGG)